1-deoxy-D-xylulose 5-phosphate biosynthesis in Salmonella paratyphi A (strain ATCC 9150 / SARB42)

Class: Metabolic intermediate biosynthesis

Sub-pathway: 1-deoxy-D-xylulose 5-phosphate from D-glyceraldehyde 3-phosphate and pyruvate
Step 1 of 1: 1-deoxy-D-xylulose-5-phosphate synthase, gene dxs (SPA2301), UniProt Q5PFR6, EC 2.2.1.7
  D-glyceraldehyde 3-phosphate + pyruvate + H(+) = 1-deoxy-D-xylulose 5-phosphate + CO2 [RHEA:12605]
  Cofactors: Mg(2+), thiamine diphosphate
  Evidence for the pathway: by sequence model
